Reaction: NAD(P) + androsterone = NAD(P)H + 5alpha-androstan-3,17-dione
Not balanced or not checked.
Compounds:
- NAD(P) (MNXM137; metacycM:NAD-P-OR-NOP), C21H25N7O14P2*, charge -1, SMILES [*]O[C@@H]1[C@H](O)[C@@H](COP(=O)([O-])OP(=O)([O-])OC[C@H]2O[C@@H]([N+]3=CC=CC(C(N)=O)=C3)[C@H](O)[C@@H]2O)O[C@H]1N1C=NC2=C(N)N=CN=C21
- androsterone (MNXM730462; chebi:16032), C19H30O2, charge 0, SMILES C[C@]12CC[C@@H](O)C[C@@H]1CC[C@@H]1[C@@H]2CC[C@]2(C)C(=O)CC[C@@H]12
- NAD(P)H (MNXM162231; metacycM:NADH-P-OR-NOP), C21H26N7O14P2*, charge -2, SMILES [*]O[C@@H]1[C@H](O)[C@@H](COP(=O)([O-])OP(=O)([O-])OC[C@H]2O[C@@H](N3C=CCC(C(N)=O)=C3)[C@H](O)[C@@H]2O)O[C@H]1N1C=NC2=C1N=CN=C2N
- 5alpha-androstan-3,17-dione (MNXM730559; chebi:15994), C19H28O2, charge 0, SMILES C[C@]12CCC(=O)C[C@@H]1CC[C@@H]1[C@@H]2CC[C@]2(C)C(=O)CC[C@@H]12

The same reaction in each source database:
- MetaCyc: androsterone + NAD(P)+ <=> 5alpha-androstanedione + NAD(P)H + H+
- ModelSEED: Androsterone + NAD-P-OR-NOP = H+ + Androstanedione + NADH-P-OR-NOP

Names: androsterone 3-dehydrogenase; 3alpha-hydroxysteroid:NAD(P)+ oxidoreductase (A-specific); 1.1.1.213-RXN.c; 3alpha-hydroxysteroid dehydrogenase (A-specific); 3(or 17)alpha-hydroxysteroid dehydrogenase; 3alpha-hydroxysteroid dehydrogenase (Re-specific); 3alpha-hydroxysteroid 3-dehydrogenase; 3alpha-hydroxysteroid 3-dehydrogenase (Si-specific)
EC numbers: 1.1.1.209 (3(or 17)alpha-hydroxysteroid dehydrogenase); 1.1.1.213 (3alpha-hydroxysteroid dehydrogenase (Re-specific)); 1.1.1.357 (3alpha-hydroxysteroid 3-dehydrogenase); 1.1.1.50 (3alpha-hydroxysteroid 3-dehydrogenase (Si-specific))
Source identifiers: MetaCyc 1.1.1.209-RXN, ModelSEED rxn16865
MetaNetX MNXR114884
